Protein: CANX (calnexin)
Species: Canis lupus familiaris
Database: PhosphoSitePlus regulatory sites
Protein type: Calcium-binding; Endoplasmic reticulum; Membrane protein, integral; Motility/polarity/chemotaxis
UniProt: P24643

Modified sites with a known effect (2):
- S555 phosphorylation: KLEEKQKsDAEEDGG | function: molecular association, regulation; intracellular localization | protein binding: PACS2 (disrupted) | PMID 18417615
- S565 phosphorylation: EEDGGTAsQEEDDRK | function: molecular association, regulation; intracellular localization | protein binding: PACS2 (disrupted) | PMID 18417615
